Regulator: mycophenolic acid
Type: chemical
Organism: Homo sapiens
Identifier: CHEBI:168396

Targets:
- mycophenolic acid (chemical) down-regulates the activity of IMPDH2 by chemical inhibition. PMID 10677226